One subsystem of OptFlux repository model iAK692, a genome-scale metabolic model of an organism that the file does not name: 7 reactions and 5 genes.

reaction | equation | compartment | EC | gene rule | PMID
SP0213 | 7,8-dihydroneopterin 3'-triphosphate => triphosphate + 6-Pyruvoyltetrahydropterin | cytosol | 4.2.3.12 | SPLC1_S207250 | - Closed in the default model.
SP0281 | 5,10-methylene-THF + NADP+ <=> NADPH + 5,10-methenyl-THF | cytosol | 1.5.1.5 | SPLC1_S600220 | -
SP0282 | H2O + 5,10-methenyl-THF <=> N10-formyl-THF + H+ | cytosol | 3.5.4.9 | SPLC1_S600220 | -
SP0283 | H2O + N10-formyl-THF => tetrahydrofolate + formate + H+ | cytosol | 3.5.1.10 | SPLC1_S590110 | -
SP0284 | glycine + tetrahydrofolate + NAD+ => NH4+ + 5,10-methylene-THF + CO2 + NADH | cytosol | - | SPLC1_S060930 | -
SP0285 | 5,10-methylene-THF + NADH + H+ => 5-methyl-THF + NAD+ | cytosol | 1.5.1.20 | SPLC1_S340060 | -
SP0286 | 5,10-methylene-THF + NADPH + H+ => 5-methyl-THF + NADP+ | cytosol | 1.5.1.20 | SPLC1_S340060 | -

Genes: SPLC1_S207250, SPLC1_S600220, SPLC1_S590110, SPLC1_S060930, SPLC1_S340060

Subsystem: Folate Metabolism